# JHD1 regulon

Organism: Saccharomyces cerevisiae S288c
Source: YEASTRACT+
Targets: 103 genes: 0 with DNA binding evidence, 103 with expression evidence, 0 with both
Sign: positive means that the factor raises the gene's expression

Microarray analysis - WT vs TF Deletion (indirect evidence; Reimand 2010, PMID 20385592). Strain BY4741; S288C; R1158. Condition: Standard YPD conditions Dataset ewxtracted from The Longhorn Array Database (LAD). Transcription factor gene deletion. Genes negatively regulated (40):
YAL064W-B, PHO5, STP4, BSC1, PHM6, POL5, VMA3, ZRT1, YGL188C, OLE1, TPO2, YGR139W, NRE1, SFK1, BPT1, SSL1, YLR112W, ASP3-1, ASP3-2, YLR297W, SKI2, PLB2, RCH1, NDE1, MLH1,
YMR181C, AAH1, AQR1, ARE2, YNR061C, YNR066C, PFK27, IZH4, COQ10, IZH2, TUM1, TYW1, CIP1, TIF6, YRO2

Microarray analysis - WT vs TF Deletion (indirect evidence; Reimand 2010, PMID 20385592). Strain BY4741; S288C; R1158. Condition: Standard YPD conditions Dataset ewxtracted from The Longhorn Array Database (LAD). Transcription factor gene deletion. Genes positively regulated (63):
OPY1, GPX2, CLB3, PCL2, ARP2, DAD1, GCV1, KIN1, PEX7, MRPS28, SMB1, JHD1, YER152C, YFR006W, ERJ5, KEX1, YGR117C, BRF1, ERG11, YHS7, YCK1, RPN10, YJL150W, ASF1, CHS6,
BAT2, MLO50, SIC1, GEP5, ICT1, TOS4, CTK3, YOX1, YML6, MOT3, SPT21, GCV2, CLN1, MLO1, ROY1, DSK2, STB1, PCL1, RHO5, RAS2, SIS1, ARC35, RSM19, STI1, CDC21,
EFT1, DDP1, SNX3, SCP1, TFB2, YPL068C, ALD6, LGE1, SWI1, TIP41, MRPL51, FLR1, IMP21

Systematic name: YER051W
